Mir302d (MGI:MGI:3619328)
Organism: Mus musculus
Type: Gene Ontology causal activity model

Annotated activities:
- Mir302d acts causally upstream of or within cellular response to leukemia inhibitory factor [PMID 20439489]
- Mir302d acts causally upstream of or within lung development [PMID 21350014]